# DVU3023 - Desulfovibrionales

Organism: Desulfovibrionales
Source: RegPrecise 3
Regulator type: Transcription factor
Genomes: Desulfovibrio desulfuricans G20 (9 genes); Desulfovibrio vulgaris Hildenborough (11 genes); Desulfovibrio vulgaris str. Miyazaki F (10 genes); Desulfohalobium retbaense DSM 5692 (9 genes); Desulfomicrobium baculatum DSM 4028 (6 genes); Desulfovibrio magneticus RS-1 (8 genes)
Most common sites: TGTCCTGTTTTTCAGACA, AGTCCGCTTTTTCAGACA, TGTCCTTTTTTTCAGACA, TGTACGATCCTCCGGACA, TGTCCATTTTCTCGGACT, TGTCTGGAAAACCGTACG

Regulated gene orthologs, most conserved first:
- por (Pyruvate-flavodoxin oxidoreductase (EC 1.2.7.-)): 6 of 6 genomes (Dde_3237, DVU3025, DvMF_1860, Dret_1036, Dbac_1044, DMR_20070)
- glcD (Glycolate dehydrogenase (EC 1.1.99.14), subunit GlcD): 6 of 6 genomes (Dde_3239, DVU3027, DvMF_1862, Dret_1038, Dbac_1046, DMR_20060)
- glcF (Glycolate dehydrogenase (EC 1.1.99.14), iron-sulfur subunit GlcF): 6 of 6 genomes (Dde_3240, DVU3028, DvMF_1863, Dret_1037, Dbac_1047, DMR_20050)
- lldP (L-lactate permease): 5 of 6 genomes (Dde_3238, DVU2451, DvMF_1861, Dret_1039, Dbac_1045)
- pta (Phosphate acetyltransferase (EC 2.3.1.8)): 5 of 6 genomes (Dde_3241, DVU3029, DvMF_1864, Dret_1035, Dbac_1048)
- ackA (Acetate kinase (EC 2.7.2.1)): 5 of 6 genomes (Dde_3242, DVU3030, DvMF_1865, Dret_1034, Dbac_1049)
- lldG (L-lactate dehydrogenase, hypothetical protein subunit LldG): 5 of 6 genomes (Dde_3244, DVU3032, DvMF_1867, Dret_1032, DMR_20010)
- lldEF (L-lactate dehydrogenase, Fe-S oxidoreductase subunit LldE / L-lactate dehydrogenase, Iron-sulfur cluster-binding subunit LldF): 5 of 6 genomes (Dde_3245, DVU3033, DvMF_1868, Dret_1031, DMR_20000)
- lldP2 (L-lactate permease): 2 of 6 genomes (DVU3284, DvMF_2129)

Biological process: Lactate utilization
Effector: Lactate
Regulator family: Fis
